Regulon: IscR regulon
Species: Azospirillum sp. B510
Database: RegPrecise 3
Biological process: Iron-sulfur cluster biogenesis
Effector: Iron-sulfur cluster redox state
Regulator family: Rrf2
Regulator locus tag: AZL_020080
Regulog: IscR - Rhodospirillales
Regulator type: Transcription factor
Regulation mode: activator (repressor)
Size: 5 genes in 1 operons
Method: comparative genomics reconstruction; positions are relative to the first gene's start codon

Regulated operons:
- cysE-iscR-iscS2-hscB-fdx. Site: ATTCTTGACCGTTTTGCTTGGTCAT at -200 (score 7). Genes: cysE (AZL_020070): Serine acetyltransferase (EC 2.3.1.30); iscR (AZL_020080): Iron-sulfur cluster regulator IscR; iscS2 (AZL_020090): Cysteine desulfurase (EC 2.8.1.7), IscS subfamily; hscB (AZL_020100): Chaperone protein HscB; fdx (AZL_020110): ferredoxin, 2Fe-2S type, ISC system.
